ModelSEED biochemistry: reactions without an EC number (Primary Database) (part 8 of 108)

21104 reactions.

NADPH + O2 + H+ + 4-Coumarate => H2O + NADP + Caffeate
  RXN-1103.c, rxn21324; MetaCyc RXN-1103; also called p-coumarate 3-hydroxylase
NADPH + O2 + H+ + 4-Coumarate => H2O + NADP + Caffeate
  RXN-1103.r, rxn21325; MetaCyc RXN-1103; also called p-coumarate 3-hydroxylase; obsolete duplicate of rxn21324, rxn33076
4 H2O + 2 [N-acetylglucosamine-N-acetylmuramoyl-L-alanyl-D-glutamyl-L-lysyl-D-alanyl-D-alanine]2 diphospho-decaprenyl <=> 4 D-Alanine + (2Z,6Z,10Z,14Z,18Z,22Z,26Z,30Z,34E)-Decaprenyl diphosphate + a peptidoglycan with L,D cross-links  (mycobacteria)
  RXN-11030.c, rxn21326; MetaCyc RXN-11030; not balanced as written (MI:H:-4/R:3|CI:-1)
4 H2O + 2 [N-acetylglucosamine-N-acetylmuramoyl-L-alanyl-D-glutamyl-L-lysyl-D-alanyl-D-alanine]2 diphospho-decaprenyl <=> 4 D-Alanine + (2Z,6Z,10Z,14Z,18Z,22Z,26Z,30Z,34E)-Decaprenyl diphosphate + a peptidoglycan with D,D cross-links  (mycobacteria)
  RXN-11031.c, rxn21327; MetaCyc RXN-11031; not balanced as written (MI:H:-4/R:3|CI:-1)
dimethyl diselenide => Selenocysteine
  RXN-11042.c, rxn21338; MetaCyc RXN-11042; not balanced as written (MI:C:-1/H:-1/N:-1/O:-2/Se:1)
Dimethyl selenide => Selenomethionine
  RXN-11043.c, rxn21339; MetaCyc RXN-11043; not balanced as written (MI:C:-3/H:-5/N:-1/O:-2)
Selenocysteine <=> Selenomethionine
  RXN-11044.c, rxn21340; MetaCyc RXN-11044; not balanced as written (MI:C:2/H:4)
dimethyl diselenide => Se-Methylselenocysteine
  RXN-11063.c, rxn21363; MetaCyc RXN-11063; not balanced as written (MI:C:-2/H:-3/N:-1/O:-2/Se:1)
Dimethyl selenide => Se-Methylselenomethionine
  RXN-11064.c, rxn21364; MetaCyc RXN-11064; not balanced as written (MI:C:-4/H:-8/N:-1/O:-2|CI:-1)
H2O + Melatonin <=> Acetate + 5-MeOT
  melatonin deacetylase, rxn21367; dG'0 -1.9 +/- 0.5 kcal/mol (eQuilibrator); MetaCyc RXN-11066; Rhea 67208, 67209, 67210, 67211
H2O + Acceptor + 5-methoxyindoleacetaldehyde <=> 5-Methoxyindoleacetate + Donor-H2
  5-methoxyindoleacetaldehyde dehydrogenase, rxn21369; MetaCyc RXN-11068; not balanced as written (CPDFORMERROR)
5-methoxyindoleacetaldehyde + Donor-H2 <=> Acceptor + 1H-indole-3-ethanol, 5-methoxy-
  5-methoxyindoleacetaldehyde reductase, rxn21370; MetaCyc RXN-11069; not balanced as written (CPDFORMERROR)
H2O2 + Melatonin => 2 H+ + Formyl-N-acetyl-5-methoxykynurenamine
  N1-acetyl-N2-formyl-5-methoxykynuramine synthase, rxn21372; MetaCyc RXN-11071; not balanced as written (CI:2)
H2O + Formyl-N-acetyl-5-methoxykynurenamine => Formate + H+ + AMK
  N1-acetyl-N2-formyl-5-methoxykynuramine formamidase, rxn21374; MetaCyc RXN-11073
H2O + decaprenylphosphoryl-beta-D-5-phosphoribose => Phosphate + DPR
  RXN-11079.c, rxn21380; dG'0 -3.3 +/- 1.5 kcal/mol (dGPredictor); MetaCyc RXN-11079
DPR + NAD-P-OR-NOP <=> H+ + DPX + NADH-P-OR-NOP
  RXN-11080.c, rxn21381; MetaCyc RXN-11080
H+ + DPX + NADH-P-OR-NOP <=> decaprenylphosphoryl-beta-D-arabinofuranose + NAD-P-OR-NOP
  RXN-11081.c, rxn21384; MetaCyc RXN-11081
51 decaprenylphosphoryl-beta-D-arabinofuranose + (Araf)3(Galf)30-Rha-GlcNAc-P-P-C50 <=> 51 H+ + 51 Decaprenol phosphate + mycobacterial arabinogalactan containing linear arabinofuran
  RXN-11082.c, rxn21387; MetaCyc RXN-11082
phenoxy radical VIII => H2O + Hispidol
  RXN-11087.c, rxn21391; MetaCyc RXN-11087
3 decaprenylphosphoryl-beta-D-arabinofuranose + (Galf)30-Rha-GlcNAc-P-P-C50 => 6 H+ + 3 Decaprenol phosphate + (Araf)3(Galf)30-Rha-GlcNAc-P-P-C50
  RXN-11091.c, rxn21393; MetaCyc RXN-11091; not balanced as written (CI:2)
6 Decaprenol phosphate + (Araf)70(Galf)30-Rha-GlcNAc-P-P-C50 => 6 decaprenylphosphoryl-beta-D-arabinofuranose + mycobacterial arabinogalactan containing extended alpha(1->3) arabinofuran linkages
  RXN-11093.c, rxn21396; MetaCyc RXN-11093; not balanced as written (MI:C:-65/H:-110/O:-52|CI:-6)
31 decaprenylphosphoryl-beta-D-arabinofuranose + (Araf)64(Galf)30-Rha-GlcNAc-P-P-C50 <=> 31 Decaprenol phosphate + mycobacterial arabinogalactan containing extended alpha(1->3) arabinofuran linkages
  RXN-11094.c, rxn21397; MetaCyc RXN-11094; not balanced as written (MI:C:-45/H:-103/O:-36|CI:-31)
O2 + mu-Carrageenan <=> 2 Sulfate + 2 H+ + kappa-Carrageenan
  RXN-11100.c, rxn21399; MetaCyc RXN-11100; not balanced as written (MI:O:-2)
NADPH + 3 S-Adenosyl-L-methionine + 8 H+ + Malonyl-CoA + 3 L-Cysteine + salicylate-adenylate => 8 H2O + NADP + CoA + AMP + 3 S-Adenosyl-homocysteine + Yersiniabactin
  yersiniabactin synthase, rxn21403; MetaCyc RXN-11105; not balanced as written (MI:C:-1/H:-3/O:1|CI:-11)
ATP + H+ + SALC <=> PPi + salicylate-adenylate
  RXN-11113.c, rxn21406; MetaCyc RXN-11113; Rhea 46704, 46705, 46706, 46707
NADPH + S-Adenosyl-L-methionine + 2 L-Cysteine + SALC => 4 H2O + NADP + S-Adenosyl-homocysteine + Pyochelin
  RXN-11114.c, rxn21407; MetaCyc RXN-11114
ATP + H+ + L-Cysteine => PPi + cysteine-AMP
  RXN-11115.c, rxn21408; MetaCyc RXN-11115; Rhea 61672, 61673, 61674, 61675
salicylate-adenylate + CPD-12092 <=> AMP + H+ + CPD-12086
  RXN-11116.c, rxn21409; MetaCyc RXN-11116
cysteine-AMP + PchF <=> AMP + H+ + CPD-12087
  RXN-11117.c, rxn21410; MetaCyc RXN-11117
CPD-12086 <=> H2O + H+ + CPD-12088
  RXN-11118.c, rxn21411; MetaCyc RXN-11118
CPD-12087 + CPD-12088 <=> H2O + H+ + CPD-12089 + PchE
  RXN-11120.c, rxn21412; MetaCyc RXN-11120
NADPH + H+ + CPD-12089 <=> NADP + CPD-12090
  RXN-11121.c, rxn21413; MetaCyc RXN-11121
S-Adenosyl-L-methionine + CPD-12090 <=> S-Adenosyl-homocysteine + H+ + CPD-12091
  RXN-11122.c, rxn21414; MetaCyc RXN-11122
H2O + CPD-12091 <=> H+ + Pyochelin + PchF
  RXN-11123.c, rxn21415; MetaCyc RXN-11123
cysteine-AMP + PchE <=> AMP + H+ + CPD-12092
  RXN-11125.c, rxn21416; MetaCyc RXN-11125
L-Glutamate + L-Lysine + L-Arginine + 2 L-Serine + L-Tyrosine + 2 L-Threonine + L-2,4-Diaminobutyrate + 2 N5-formyl-N5-hydroxy-L-ornithine <=> 12 H2O + ferribactin
  RXN-11126.c, rxn21417; MetaCyc RXN-11126
10-Formyltetrahydrofolate + N5-hydroxy-L-ornithine <=> Tetrahydrofolate + N5-formyl-N5-hydroxy-L-ornithine
  RXN-11127.c, rxn21418; MetaCyc RXN-11127
O2 + Ornithine + H+ => H2O + N5-hydroxy-L-ornithine
  RXN-11128.c, rxn21419; MetaCyc RXN-11128; not balanced as written (CI:-2)
O2 + ferribactin => H2O + H+ + Pyoverdine I
  RXN-11129.c, rxn21420; MetaCyc RXN-11129; not balanced as written (MI:C:-1/H:-5/N:-1)
Acetyl-CoA + N5-hydroxy-L-ornithine <=> CoA + N5-acetyl-N5-hydroxy-L-ornithine
  N-hydroxyornithine acetyltransferase, rxn21421; MetaCyc RXN-11130
H2O + ginsenoside Rb1 <=> beta-D-Glucose + gypenoside XVII
  RXN-11131.c, rxn21422; dG'0 -3.1 +/- 0.5 kcal/mol (eQuilibrator); MetaCyc RXN-11131
H2O + ginsenoside Rd <=> beta-D-Glucose + ginsenoside F2
  RXN-11133.c, rxn21424; dG'0 -3.1 +/- 0.5 kcal/mol (eQuilibrator); MetaCyc RXN-11133
D-Galacturonate 1-phosphate => UDPgalacturonate
  alpha-D-galacturonate 1-phosphate synthase, rxn21436; MetaCyc RXN-11147; not balanced as written (MI:C:-9/H:-11/N:-2/O:-8/P:-1)
H2O + D-Galacturonate 1-phosphate => Phosphate + D-Galacturonate
  alpha-D-galacturonate 1-phosphate phosphatase, rxn21438; dG'0 -3.8 +/- 0.5 kcal/mol (eQuilibrator); MetaCyc RXN-11150
L-Galactono-1,4-lactone + Acceptor <=> L-Ascorbate + H+ + Donor-H2
  L-galactono-1,4-lactone dehydrogenase, rxn21440; MetaCyc RXN-11153; not balanced as written (CPDFORMERROR)
Menaquinol6 + Acceptor <=> Menaquinone6 + Donor-H2
  RXN-11155.c, rxn21441; MetaCyc RXN-11155; not balanced as written (CPDFORMERROR)
Acceptor + MKH2-7 <=> Menaquinone 7 + Donor-H2
  RXN-11156.c, rxn21442; MetaCyc RXN-11156; not balanced as written (CPDFORMERROR)
Menaquinol 8 + Acceptor <=> Menaquinone 8 + Donor-H2
  RXN-11157.c, rxn21443; MetaCyc RXN-11157; not balanced as written (CPDFORMERROR)
Acceptor + MKH2-9 <=> MK-9 + Donor-H2
  RXN-11158.c, rxn21444; MetaCyc RXN-11158; not balanced as written (CPDFORMERROR)
Acceptor + MKH2-10 <=> MK-10 + Donor-H2
  RXN-11159.c, rxn21445; MetaCyc RXN-11159; not balanced as written (CPDFORMERROR)
Acceptor + MKH2-11 <=> MK-11 + Donor-H2
  RXN-11160.c, rxn21446; MetaCyc RXN-11160; not balanced as written (CPDFORMERROR)
Acceptor + MKH2-12 <=> MK-12 + Donor-H2
  RXN-11161.c, rxn21447; MetaCyc RXN-11161; not balanced as written (CPDFORMERROR)
Acceptor + MKH2-13 <=> MK-13 + Donor-H2
  RXN-11162.c, rxn21448; MetaCyc RXN-11162; not balanced as written (CPDFORMERROR)
Acceptor + DMKH2-6 <=> DMK-6 + Donor-H2
  RXN-11163.c, rxn21449; MetaCyc RXN-11163; not balanced as written (CPDFORMERROR)
Acceptor + DMKH2-7 <=> DMK-7 + Donor-H2
  RXN-11164.c, rxn21450; MetaCyc RXN-11164; not balanced as written (CPDFORMERROR)
2-Demethylmenaquinol 8 + Acceptor <=> 2-Demethylmenaquinone 8 + Donor-H2
  RXN-11165.c, rxn21451; MetaCyc RXN-11165; not balanced as written (CPDFORMERROR)
Acceptor + DMKH2-9 <=> DMK-9 + Donor-H2
  RXN-11166.c, rxn21452; MetaCyc RXN-11166; not balanced as written (CPDFORMERROR)
Acceptor + DMKH2-10 <=> DMK-10 + Donor-H2
  RXN-11167.c, rxn21453; MetaCyc RXN-11167; not balanced as written (CPDFORMERROR)
Acceptor + DMKH2-11 <=> DMK-11 + Donor-H2
  RXN-11168.c, rxn21454; MetaCyc RXN-11168; not balanced as written (CPDFORMERROR)
Acceptor + demethylmenaquinol-12 <=> DMK-12 + Donor-H2
  RXN-11169.c, rxn21455; MetaCyc RXN-11169; not balanced as written (CPDFORMERROR)
Acceptor + DMKH2-13 <=> DMK-13 + Donor-H2
  RXN-11170.c, rxn21456; MetaCyc RXN-11170; not balanced as written (CPDFORMERROR)
3-oxomelilotoyl-CoA <=> H+ + cis-enol-3-oxomelilotoyl-CoA
  RXN-11172.c, rxn21458; MetaCyc RXN-11172
CoA + 4-coumarinol => cis-enol-3-oxomelilotoyl-CoA
  RXN-11173.c, rxn21459; MetaCyc RXN-11173
NH3 + NO + Donor-H2 <=> H2O + Hydrazine + Acceptor
  hydrazine hydrolase, rxn21460; MetaCyc RXN-11175; not balanced as written (CPDFORMERROR)
PqqA-Proteins <=> 2 H+ + PqqA-Proteins-with-linked-Glu-Tyr
  RXN-11176.c, rxn21461; MetaCyc RXN-11176; not balanced as written (CI:2)
4 H2O + PqqA-Proteins-with-linked-Glu-Tyr <=> 2-amino-4-[5-(2-amino-2-carboxylatoethyl)-2-hydroxyphenyl]pentanedioate + PqqA-Cleaved-C-terminus + PqqA-Cleaved-N-terminus + TRIPEPTIDES
  RXN-11177.c, rxn21462; MetaCyc RXN-11177; not balanced as written (CPDFORMERROR)
2-amino-4-[3-(2-amino-2-carboxylatoethyl)-6-oxocyclohexa-1,4-dien-1-yl]pentanedioate => 2-amino-4-[5-(2-amino-2-carboxylatoethyl)-2-hydroxyphenyl]pentanedioate
  RXN-11178.c, rxn21463; dG'0 -1.3 +/- 0.2 kcal/mol (eQuilibrator); MetaCyc RXN-11178
2-amino-4-[3-(2-amino-2-carboxylatoethyl)-6-oxocyclohexa-1,4-dien-1-yl]pentanedioate => H2O + H+ + 6-(2-amino-2-carboxylatoethyl)-1,2,3,4-tetrahydroquinoline-2,4-dicarboxylate
  RXN-11179.c, rxn21464; MetaCyc RXN-11179
O2 + 6-(2-amino-2-carboxylatoethyl)-1,2,3,4-tetrahydroquinoline-2,4-dicarboxylate => 3a-(2-amino-2-carboxyethyl)-4,5-dioxo-4,5,6,7,8,9-hexahydroquinoline-7,9-dicarboxylate
  RXN-11180.c, rxn21465; MetaCyc RXN-11180
3 O2 + 3a-(2-amino-2-carboxyethyl)-4,5-dioxo-4,5,6,7,8,9-hexahydroquinoline-7,9-dicarboxylate => 2 H2O + 2 H2O2 + 3 H+ + Pyrroloquinoline-quinone
  RXN-11181.c, rxn21466; MetaCyc RXN-11181; not balanced as written (CI:2)
Mycothiol + Mycothiol-mycoredoxin-mixed-disulfides <=> Mycothione + Mycoredoxins
  mycothiol:mycothiol-mycoredoxin disulfide mycothiol transferase, rxn21472; MetaCyc RXN-11188; not balanced as written (CPDFORMERROR)
Globin-Fragments <=> Large-peptides
  falcipain, rxn21486; MetaCyc RXN-11197; not balanced as written (CPDFORMERROR)
beta-hematin <=> Hemozoin
  RXN-11198.c, rxn21487; MetaCyc RXN-11198; not balanced as written (MI:C:204/Fe:6/H:184/N:24/O:24|CI:18)
Large-peptides <=> Small-peptides
  RXN-11199.c, rxn21488; MetaCyc RXN-11199; not balanced as written (CPDFORMERROR)
Small-peptides <=> DIPEPTIDES
  RXN-11200.c, rxn21489; MetaCyc RXN-11200; not balanced as written (CPDFORMERROR)
24-alkyl sterol 2 => Methanol + 26,27-dehydrozymosterol
  RXN-11202.c, rxn21491; MetaCyc RXN-11202
24-alkyl sterol 3 => Methanol + 26,27-dehydrozymosterol
  RXN-11203.c, rxn21492; MetaCyc RXN-11203
O2 + H+ + Ferrohemoglobins <=> Oxyhemoglobins
  RXN-11204.c, rxn21493; MetaCyc RXN-11204; not balanced as written (CI:-1)
rot-2'-enonate => 2 H+ + Deguelin
  RXN-11206.c, rxn21494; MetaCyc RXN-11206; not balanced as written (CI:2)
Deguelin => Tephrosin
  RXN-11207.c, rxn21495; MetaCyc RXN-11207; not balanced as written (MI:O:1)
Rotenone => 12a-Hydroxyrotenone
  RXN-11208.c, rxn21496; MetaCyc RXN-11208; not balanced as written (MI:O:1)
Icosenoic acid => Oleate
  RXN-11229.c, rxn21502; dG'0 -42.6 +/- 1.5 kcal/mol (dGPredictor); MetaCyc RXN-11229; not balanced as written (MI:C:2/H:4)
H2O + Oleate <=> 2 H+ + Ricinoleic acid
  RXN-11230.c, rxn21503; dG'0 1.5 +/- 0.4 kcal/mol (eQuilibrator); MetaCyc RXN-11230; not balanced as written (CI:2)
Ricinoleic acid <=> 2 H+ + densipolate
  RXN-11231.c, rxn21504; dG'0 2.0 +/- 0.5 kcal/mol (eQuilibrator); MetaCyc RXN-11231; not balanced as written (CI:2)
lesquerolate => auricolate
  RXN-11232.c, rxn21505; MetaCyc RXN-11232; not balanced as written (MI:C:2/H:2)
H2O + Icosenoic acid <=> 2 H+ + lesquerolate
  RXN-11233.c, rxn21506; dG'0 1.5 +/- 0.4 kcal/mol (eQuilibrator); MetaCyc RXN-11233; not balanced as written (CI:2)
Ethanol + Ricinoleic acid <=> H2O + lesquerolate
  RXN-11234.c, rxn21507; dG'0 -10.2 +/- 0.5 kcal/mol (eQuilibrator); MetaCyc RXN-11234
auricolate => densipolate
  RXN-11235.c, rxn21508; MetaCyc RXN-11235; not balanced as written (MI:C:4/H:8)
Cinnamoyl-CoA => 4-Coumaroyl-CoA
  RXN-11238.c, rxn21566; MetaCyc RXN-11238; not balanced as written (MI:O:1)
4-Coumaroyl-CoA => Feruloyl-CoA
  RXN-11243.c, rxn21570; MetaCyc RXN-11243; not balanced as written (MI:C:1/H:2/O:1)
1-phenyl-7-(3,4-dihydroxyphenyl)-hepta-1,3-dien-5-one <=> 6 H+ + 1H-phenalen-1-one, 2,6-dihydroxy-9-phenyl-
  RXN-11247.c, rxn21574; MetaCyc RXN-11247; not balanced as written (CI:6)
2-hydroxy-9-phenyl-phenalen-1-one => 1H-phenalen-1-one, 2,6-dihydroxy-9-phenyl-
  RXN-11248.c, rxn21575; MetaCyc RXN-11248; not balanced as written (MI:O:-1)
1-phenyl-7-(3,4-dihydroxyphenyl)-hepta-1,3-dien-5-one <=> 2 H+ + 4-[(4E,6E)-3-oxo-7-phenylhepta-4,6-dien-1-yl]cyclohexa-3,5-diene-1,2-dione
  RXN-11249.c, rxn21576; MetaCyc RXN-11249; not balanced as written (CI:2)
4-[(4E,6E)-3-oxo-7-phenylhepta-4,6-dien-1-yl]cyclohexa-3,5-diene-1,2-dione <=> 2-hydroxy-9-phenyl-phenalen-1-one
  RXN-11250.c, rxn21577; MetaCyc RXN-11250; not balanced as written (MI:H:-4/O:-1)
(4E,6E)-1-(4-hydroxyphenyl)-7-phenylhepta-4,6-dien-3-one => 1-phenyl-7-(3,4-dihydroxyphenyl)-hepta-1,3-dien-5-one
  RXN-11251.c, rxn21578; MetaCyc RXN-11251; not balanced as written (MI:O:1)
(1E,6E)-1-(4-hydroxyphenyl)-7-phenylhepta-1,6-diene-3,5-dione + 2 Donor-H2 <=> H2O + 2 Acceptor + (4E,6E)-1-(4-hydroxyphenyl)-7-phenylhepta-4,6-dien-3-one
  RXN-11253.c, rxn21579; MetaCyc RXN-11253; not balanced as written (CPDFORMERROR)
p-Coumaroyl-diketide-CoA => CoA + (4E)-5-(4-hydroxyphenyl)-3-oxopent-4-enoic acid
  RXN-11254.c, rxn21580; MetaCyc RXN-11254; not balanced as written (MI:H:1/O:1|CI:-1)
H+ + Cinnamoyl-CoA + (4E)-5-(4-hydroxyphenyl)-3-oxopent-4-enoic acid <=> CoA + CO2 + (1E,6E)-1-(4-hydroxyphenyl)-7-phenylhepta-1,6-diene-3,5-dione
  RXN-11255.c, rxn21581; MetaCyc RXN-11255
2-hydroxy-9-phenyl-phenalen-1-one <=> 1H-Phenalen-1-one, 2-methoxy-9-phenyl-
  RXN-11256.c, rxn21582; MetaCyc RXN-11256; not balanced as written (MI:C:1/H:2)
Benzoyl-CoA + 2-phenylethanol <=> CoA + 2-phenylethyl benzoate
  RXN-11265.c, rxn21590; dG'0 -1.3 +/- 0.6 kcal/mol (eQuilibrator); MetaCyc RXN-11265; Rhea 64840, 64841, 64842, 64843
H2O + (E)-Cinnamate <=> 3-hydroxy-3-phenyl propionic acid
  RXN-11269.c, rxn21593; MetaCyc RXN-11269
3-hydroxy-3-phenyl propionic acid <=> Acetate + Benzaldehyde
  RXN-11270.c, rxn21594; dG'0 -0.0 +/- 0.3 kcal/mol (eQuilibrator); MetaCyc RXN-11270
H2O + Benzyl benzoate => H+ + Benzoate + Phenylcarbinol
  RXN-11272.c, rxn21595; dG'0 -5.3 +/- 0.6 kcal/mol (eQuilibrator); MetaCyc RXN-11272
Fenchyl alcohol <=> H2O + alpha-fenchene
  RXN-11273.c, rxn21596; MetaCyc RXN-11273
beta-fenchene => Fenchyl alcohol
  RXN-11274.c, rxn21597; MetaCyc RXN-11274; not balanced as written (MI:C:2/H:2/O:-1)
NADP + 2 O2 + H+ + alpha-fenchene => H2O + NADPH + CO2 + alpha-fenchocamphorone
  RXN-11275.c, rxn21598; MetaCyc RXN-11275; not balanced as written (CI:-2)
2 O2 + beta-fenchene => H2O + CO2 + beta-fenchocamphorone
  RXN-11276.c, rxn21599; MetaCyc RXN-11276
Hydroxycinnamoyl-CoA <=> Acetyl-CoA + Benzaldehyde
  RXN-11278.c, rxn21603; dG'0 0.1 +/- 0.3 kcal/mol (eQuilibrator); MetaCyc RXN-11278
Neryl diphosphate => PPi + alpha-Terpinene
  RXN-11279.c, rxn21604; MetaCyc RXN-11279
Neryl diphosphate => PPi + (+)-2-carene
  RXN-11282.c, rxn21605; MetaCyc RXN-11282
Neryl diphosphate => PPi + alpha-Pinene
  RXN-11284.c, rxn21608; MetaCyc RXN-11284
Neryl diphosphate => PPi + (R)-(-)-alpha-Phellandrene
  RXN-11286.c, rxn21609; MetaCyc RXN-11286
Neryl diphosphate => PPi + Limonene
  RXN-11288.c, rxn21610; MetaCyc RXN-11288
H2O2 + 2 N-(4-Guanidinobutyl)-4-hydroxycinnamide => 2 H2O + Hordatine A
  RXN-11292.c, rxn21613; MetaCyc RXN-11292
2 H2O + triglyceride estolide => 2 H+ + 2 ddca + lesquerella oil
  RXN-11304.c, rxn21620; MetaCyc RXN-11304
CO2 + H+ + estolide => H2O + 3 Oleate
  RXN-11308.c, rxn21624; MetaCyc RXN-11308; not balanced as written (MI:C:22/H:32/O:6|CI:4)
NADPH + H+ + 10-Hydroxydecanoate => H2O + NADP + Decanoate
  RXN-11325.c, rxn21637; dG'0 -15.5 +/- 0.3 kcal/mol (eQuilibrator); MetaCyc RXN-11325
H2O + GlcNAc-(1->4)-MurNAc(oyl-L-Ala-gamma-D-iGln-L-Lys-D-Ala-D-Ala)-diphosphoundecaprenol => NH3 + GlcNAc-(1->4)-MurNAc(oyl-L-Ala-gamma-D-Glu-L-Lys-D-Ala-D-Ala)-diphosphoundecaprenol
  RXN-11339.c, rxn21650; dG'0 -5.4 +/- 0.6 kcal/mol (eQuilibrator); MetaCyc RXN-11339
Glucosyl-Ceramides <=> 2 H+ + Glucosyl-Cermaides
  RXN-11341.c, rxn21652; MetaCyc RXN-11341; not balanced as written (CI:2)
H2O + N-acetylmuramoyl-L-alanyl-D-isoglutaminyl-N-(beta-D-asparaginyl)-L-lysyl-D-alanine-diphosphoundecaprenyl-N-acetylglucosamine => NH3 + N-acetylmuramoyl-L-alanyl-D-isoglutaminyl-N-(beta-D-asparatyl)-L-lysyl-D-alanine-diphosphoundecaprenyl-N-acetylglucosamine
  RXN-11343.c, rxn21654; dG'0 -4.8 +/- 0.6 kcal/mol (eQuilibrator); MetaCyc RXN-11343
H2O + GlcNAc-(1->4)-MurNAc(oyl-L-Ala-gamma-D-iGln-L-Lys-D-Ala)-diphosphoundecaprenol => NH3 + N-acetylmuramoyl-L-alanyl-D-glutamyl-L-lysyl-D-alanine-diphosphoundecaprenyl-N-acetylglucosamine
  RXN-11345.c, rxn21656; dG'0 -5.4 +/- 0.6 kcal/mol (eQuilibrator); MetaCyc RXN-11345
9,9'-Di-cis-zeta-carotene + ETR-Quinones <=> 7,9,9'-tricis-Neurosporene + ETR-Quinols
  zeta-carotene desaturase, rxn21668; MetaCyc RXN-11356; also called 9,9'-dicis-zeta-carotene desaturase; 9,9'-dicis-zeta-corotene:quinone oxidoreductase; ZDS
7,9,9'-tricis-Neurosporene + ETR-Quinones <=> 7,9,7',9'-Tetra-cis-lycopene + ETR-Quinols
  zeta-carotene desaturase, rxn21697; MetaCyc RXN-11357; also called 9,9'-dicis-zeta-carotene desaturase; 9,9'-dicis-zeta-corotene:quinone oxidoreductase; ZDS
Acetyl-CoA + fumigaclavine B <=> CoA + fumigaclavine A
  RXN-11366.c, rxn21730; MetaCyc RXN-11366
DMAPP + fumigaclavine A <=> PPi + fumigaclavine C
  RXN-11367.c, rxn21731; MetaCyc RXN-11367
ATP + Sphingoids <=> ADP + H+ + Sphingoid-1-phosphates
  RXN-11376.c, rxn21743; MetaCyc RXN-11376; Rhea 51496, 51497, 51498, 51499
Sphingoid-1-phosphates <=> Phosphoethanolamine + Aldehydes
  RXN-11377.c, rxn21745; MetaCyc RXN-11377
Sphingoid-1-phosphates <=> Phosphoethanolamine + Aldehydes
  RXN-11377.r, rxn21746; MetaCyc RXN-11377; obsolete duplicate of rxn21745
NADH + H+ + D-Galacturonate <=> NAD + L-Galactonate
  D-galacturonate reductase, rxn21751; dG'0 -5.4 +/- 0.4 kcal/mol (eQuilibrator); KEGG R10565; MetaCyc RXN-11383; also called L-galactonate:NAD+ oxidoreductase
4-DMA L-abrine <=> chanoclavin
  RXN-11389.c, rxn21772; MetaCyc RXN-11389; not balanced as written (MI:C:-1/H:-1/O:-1|CI:1)
chanoclavin => H2O + Agroclavine
  RXN-11390.c, rxn21773; MetaCyc RXN-11390
H2O + 16alpha, 17-epoxy GA4 <=> 16, 17-dihydro-16alpha, 17-dihydroxy GA4
  RXN-11391.c, rxn21774; MetaCyc RXN-11391
H2O + 16alpha, 17-epoxy GA12 <=> 16, 17-dihydro-16alpha, 17-dihydroxy GA12
  RXN-11392.c, rxn21775; MetaCyc RXN-11392
H2O + 16alpha, 17-epoxy GA9 <=> 16, 17-dihydro-16alpha, 17-dihydroxy GA9
  RXN-11393.c, rxn21776; MetaCyc RXN-11393
O2 + Elymoclavine => H2O + H+ + ergoline-8-carboxylic acid
  RXN-11394.c, rxn21777; MetaCyc RXN-11394
Lysergic acid => ergoline-8-carboxylic acid
  RXN-11395.c, rxn21778; MetaCyc RXN-11395; also called paspalate isomerase
3 H2O + 2 H+ + Ergotamine => L-Alanine + L-Phenylalanine + L-Proline + Lysergic acid
  RXN-11399.c, rxn21781; MetaCyc RXN-11399; not balanced as written (CI:2)
O2 + 2 H+ + DHI => 2 H2O + Indole-5,6-quinone
  RXN-11404.c, rxn21786; MetaCyc RXN-11404; not balanced as written (CI:-2)
O2 + 2 H+ + DHICA => 2 H2O + 5,6-Indolequinone-2-carboxylic acid
  RXN-11406.c, rxn21787; MetaCyc RXN-11406; not balanced as written (CI:-2)
Indole-5,6-quinone + 5,6-Indolequinone-2-carboxylic acid <=> CPD-12378
  RXN-11408.c, rxn21789; MetaCyc RXN-11408; not balanced as written (CPDFORMERROR)
GTP + Hydrogen oxide <=> 2 H+ + 8-oxo-GTP
  RXN-11409.c, rxn21790; MetaCyc RXN-11409; not balanced as written (CI:1)
dGTP + Hydrogen oxide <=> 2 H+ + 8-oxo-7,8-dihydro-2'-dGTP
  RXN-11410.c, rxn21791; MetaCyc RXN-11410; not balanced as written (CI:1)
Agroclavine => Elymoclavine
  RXN-11411.c, rxn21792; MetaCyc RXN-11411; not balanced as written (MI:O:1)
NADPH + H+ + indole-3-acetonitrile oxide => H2O + NADP + (Z)-3-indoleacetaldoxime
  RXN-11413.c, rxn21795; MetaCyc RXN-11413
NADPH + H+ + 4-methylthiobutanonitrile oxide => H2O + NADP + 4-Methylthiobutanaldoxime
  RXN-11414.c, rxn21796; MetaCyc RXN-11414
NADPH + H+ + 4-methylthiobutanonitrile oxide => H2O + NADP + 4-Methylthiobutanaldoxime
  RXN-11414.v, rxn21797; MetaCyc RXN-11414; obsolete duplicate of rxn21796
NADPH + H+ + 5-methylthiopentanonitrile oxide => H2O + NADP + 5-Methylthiopentanaldoxime
  RXN-11415.c, rxn21798; MetaCyc RXN-11415
NADPH + H+ + 5-methylthiopentanonitrile oxide => H2O + NADP + 5-Methylthiopentanaldoxime
  RXN-11415.v, rxn21799; MetaCyc RXN-11415; obsolete duplicate of rxn21798
NADPH + H+ + 6-methylthiohexanonitrile oxide => H2O + NADP + 6-Methylthiohexanaldoxime
  RXN-11416.c, rxn21800; MetaCyc RXN-11416
NADPH + H+ + 6-methylthiohexanonitrile oxide => H2O + NADP + 6-Methylthiohexanaldoxime
  RXN-11416.v, rxn21801; MetaCyc RXN-11416; obsolete duplicate of rxn21800
NADPH + H+ + 7-methylthioheptanonitrile oxide => H2O + NADP + 7-Methylthioheptanaldoxime
  RXN-11417.c, rxn21802; MetaCyc RXN-11417
NADPH + H+ + 7-methylthioheptanonitrile oxide => H2O + NADP + 7-Methylthioheptanaldoxime
  RXN-11417.v, rxn21803; MetaCyc RXN-11417; obsolete duplicate of rxn21802
NADPH + H+ + 8-methylthiooctanonitrile oxide => H2O + NADP + 8-Methylthiooctanaldoxime
  RXN-11418.c, rxn21804; MetaCyc RXN-11418
NADPH + H+ + 8-methylthiooctanonitrile oxide => H2O + NADP + 8-Methylthiooctanaldoxime
  RXN-11418.v, rxn21805; MetaCyc RXN-11418; obsolete duplicate of rxn21804
NADPH + H+ + 9-methylthiononanonitrile oxide => H2O + NADP + 9-Methylthiononanaldoxime
  RXN-11419.c, rxn21806; MetaCyc RXN-11419
NADPH + H+ + 9-methylthiononanonitrile oxide => H2O + NADP + 9-Methylthiononanaldoxime
  RXN-11419.v, rxn21807; MetaCyc RXN-11419; obsolete duplicate of rxn21806
GSH + 2-phenylacetonitrile oxide => H2O + S-[(Z)-Phenylacetohydroximoyl]-L-glutathione
  RXN-11420.c, rxn21809; MetaCyc RXN-11420; Rhea 52200, 52201, 52202, 52203
GSH + indole-3-acetonitrile oxide => H2O + indole-3-acetohydroximoyl-glutathione
  RXN-11421.c, rxn21810; MetaCyc RXN-11421
GSH + 4-methylthiobutanonitrile oxide => H2O + 4-methylthiobutylhydroximoyl-glutathione
  RXN-11422.c, rxn21811; MetaCyc RXN-11422
GSH + 5-methylthiopentanonitrile oxide => H2O + 5-methylthiopentylhydroximoyl-glutathione
  RXN-11423.c, rxn21812; MetaCyc RXN-11423
GSH + 6-methylthiohexanonitrile oxide => H2O + 6-methylthiohexylhydroximoyl-glutathione
  RXN-11424.c, rxn21813; MetaCyc RXN-11424
GSH + 7-methylthioheptanonitrile oxide => H2O + 7-methylthioheptylhydroximoyl-glutathione
  RXN-11425.c, rxn21814; MetaCyc RXN-11425
GSH + 8-methylthiooctanonitrile oxide => H2O + 8-methylthiooctylhydroximoyl-glutathione
  RXN-11426.c, rxn21815; MetaCyc RXN-11426
GSH + 9-methylthiononanonitrile oxide => H2O + 9-methylthiononylhydroximoyl-glutathione
  RXN-11427.c, rxn21816; MetaCyc RXN-11427
H2O + S-[(Z)-Phenylacetohydroximoyl]-L-glutathione <=> L-Glutamate + N-[(S-(Z)-phenylacetohydroximoyl)-L-cysteinyl]glycine
  RXN-11428.c, rxn21817; dG'0 -3.6 +/- 0.7 kcal/mol (eQuilibrator); MetaCyc RXN-11428; Rhea 52760, 52761, 52762, 52763
H2O + indole-3-acetohydroximoyl-glutathione <=> L-Glutamate + indole-3-acetohydroximoyl-cysteinylglycine
  RXN-11429.c, rxn21818; dG'0 -3.6 +/- 0.7 kcal/mol (eQuilibrator); MetaCyc RXN-11429
H2O + 4-methylthiobutylhydroximoyl-glutathione <=> L-Glutamate + 4-methylthiobutylhydroximoyl-cysteinylglycine
  RXN-11430.c, rxn21819; dG'0 -3.6 +/- 0.7 kcal/mol (eQuilibrator); MetaCyc RXN-11430
H2O + 5-methylthiopentylhydroximoyl-glutathione <=> L-Glutamate + 5-methylthiopentylhydroximoyl-cysteinylglycine
  RXN-11431.c, rxn21820; dG'0 -3.6 +/- 0.7 kcal/mol (eQuilibrator); MetaCyc RXN-11431
H2O + 6-methylthiohexylhydroximoyl-glutathione <=> L-Glutamate + 6-methylthiohexylhydroximoyl-cysteinylglycine
  RXN-11432.c, rxn21821; dG'0 -3.6 +/- 0.7 kcal/mol (eQuilibrator); MetaCyc RXN-11432
H2O + 7-methylthioheptylhydroximoyl-glutathione <=> L-Glutamate + 7-methylthioheptylhydroximoyl-cysteinylglycine
  RXN-11433.c, rxn21822; dG'0 -3.6 +/- 0.7 kcal/mol (eQuilibrator); MetaCyc RXN-11433
H2O + 9-methylthiononylhydroximoyl-glutathione <=> L-Glutamate + 9-methylthiononylhydroximoyl-cysteinylglycine
  RXN-11435.c, rxn21824; dG'0 -3.6 +/- 0.7 kcal/mol (eQuilibrator); MetaCyc RXN-11435
H2O + N-[(S-(Z)-phenylacetohydroximoyl)-L-cysteinyl]glycine <=> H+ + Phenylthioacetohydroximate + L-Serylglycine
  RXN-11436.c, rxn21825; MetaCyc RXN-11436
H2O + indole-3-acetohydroximoyl-cysteinylglycine <=> H+ + L-Serylglycine + Indolylmethylthiohydroximate
  RXN-11437.c, rxn21826; MetaCyc RXN-11437
H2O + 4-methylthiobutylhydroximoyl-cysteinylglycine <=> H+ + L-Serylglycine + 4-Methylthiobutylthiohydroximate
  RXN-11438.c, rxn21827; MetaCyc RXN-11438
H2O + 6-methylthiohexylhydroximoyl-cysteinylglycine <=> H+ + L-Serylglycine + 6-methylthiohexylhydroximate
  RXN-11440.c, rxn21830; MetaCyc RXN-11440
H2O + 7-methylthioheptylhydroximoyl-cysteinylglycine <=> H+ + L-Serylglycine + 7-methylthioheptylhydroximate
  RXN-11441.c, rxn21831; MetaCyc RXN-11441
H2O + 8-methylthiooctylhydroximoyl-cysteinylglycine <=> H+ + L-Serylglycine + 8-methylthiooctylhydroximate
  RXN-11442.c, rxn21832; MetaCyc RXN-11442
H2O + 9-methylthiononylhydroximoyl-cysteinylglycine <=> H+ + L-Serylglycine + 9-methylthiononylhydroximate
  RXN-11443.c, rxn21833; MetaCyc RXN-11443
CPD-12378 <=> Eumelanin
  RXN-11444.c, rxn21834; MetaCyc RXN-11444; not balanced as written (CPDFORMERROR)
Sinapoyl-CoA + 3-hydroxypropyl-glucosinolate <=> CoA + 3-sinapoyloxypropylglucosinolate
  RXN-11445.c, rxn21835; dG'0 -1.3 +/- 0.6 kcal/mol (eQuilibrator); MetaCyc RXN-11445
L-Cysteine + Dopamine quinone => 5-S-cysteinyl dopamine
  RXN-11446.c, rxn21836; MetaCyc RXN-11446
Benzoyl-CoA + 4-hydroxybutylglucosinolate <=> CoA + 4-benzoyloxybutylglucosinolate
  RXN-11447.c, rxn21837; dG'0 -1.3 +/- 0.6 kcal/mol (eQuilibrator); MetaCyc RXN-11447
Benzoyl-CoA + 2-hydroxy-3-butenylglucosinolate <=> CoA + 2-benzoyloxy-3-butenylglucosinolate
  RXN-11448.c, rxn21838; dG'0 -0.3 +/- 0.6 kcal/mol (eQuilibrator); MetaCyc RXN-11448
Sinapoyl-CoA + 4-hydroxybutylglucosinolate <=> CoA + 4-sinapoyloxybutylglucosinolate
  RXN-11449.c, rxn21839; dG'0 -1.3 +/- 0.6 kcal/mol (eQuilibrator); MetaCyc RXN-11449
Sinapoyl-CoA + 2-hydroxy-3-butenylglucosinolate <=> CoA + 2-sinapoyloxy-3-butenylglucosinolate
  RXN-11450.c, rxn21840; dG'0 -0.3 +/- 0.6 kcal/mol (eQuilibrator); MetaCyc RXN-11450
NAD + O2 + 2 H+ + Perillaldehyde => H2O + NADH + Perillic acid
  RXN-11462.c, rxn21846; MetaCyc RXN-11462; not balanced as written (CI:-4)
6-hydroxy-perillate => H2O + Perillic acid
  RXN-11463.c, rxn21847; dG'0 -14.5 +/- 0.7 kcal/mol (eQuilibrator); MetaCyc RXN-11463
Phloretin + UDP-GLUCOSE => UDP + H+ + Phlorizin
  RXN-11465.c, rxn21848; dG'0 -19.1 +/- 0.4 kcal/mol (eQuilibrator); MetaCyc RXN-11465
NADPH + 4-Coumaroyl-CoA + FADH2 => NADP + FAD + H+ + 4-hydroxydihydrocinnamoyl-CoA
  RXN-11467.c, rxn21850; MetaCyc RXN-11467; not balanced as written (CI:2)
NADH + H+ + 3-dehydrocholate <=> NAD + isocholate
  3beta-hydroxysteroid dehydrogenase, rxn21855; dG'0 -2.2 +/- 0.4 kcal/mol (eQuilibrator); MetaCyc RXN-11472; Rhea 47512, 47513, 47514, 47515
Melitose + lychnose <=> Sucrose + stellariose
  RXN-11491.c, rxn21870; MetaCyc RXN-11491
2 Melitose <=> Sucrose + mediose
  RXN-11492.c, rxn21871; MetaCyc RXN-11492
PPi + UDP-GLUCOSE <=> UTP + H+ + Glucose-1-P
  RXN-11505.c, rxn21892; dG'0 -0.7 +/- 0.4 kcal/mol (openTECR); MetaCyc RXN-11505
NADH + O2 + H+ + Diphenylamine => NAD + Catechol + Aniline
  diphenylamine dioxygenase, rxn21893; MetaCyc RXN-11506
3 H+ + 4-Aminocatechol <=> NH3 + Catechol
  4-aminobenzene-1,4-diol deaminase, rxn21897; MetaCyc RXN-11509; not balanced as written (CI:-2)
H2O + O2 + Caffeine => H2O2 + 1,3,7-Trimethyluric acid
  caffeine oxidase, rxn21902; MetaCyc RXN-11522
H2O + S-benzyl-L-cysteine sulfoxide <=> NH3 + Pyruvate + PMSA
  RXN-11524.c, rxn21911; MetaCyc RXN-11524
2 PMSA => H2O + S-benzyl phenylmethanethiosulfinate
  RXN-11525.c, rxn21912; MetaCyc RXN-11525
PMSA => 2 H+ + (Z) phenylmethanethial S-oxide
  RXN-11526.c, rxn21913; MetaCyc RXN-11526; not balanced as written (CI:2)
NADPH + O2 + 3-Dehydro-6-deoxoteasterone => H2O + NADP + H+ + 3-Dehydroteasterone
  RXN-11535.c, rxn21917; MetaCyc RXN-11535; not balanced as written (CI:2)
NADP + O2 + H+ + 6-Deoxoteasterone => H2O + NADPH + Teasterone
  RXN-11536.c, rxn21918; MetaCyc RXN-11536; not balanced as written (CI:-2)
O2 + Castasterone + Donor-H2 <=> H2O + 26-Hydroxycastasterone + Acceptor
  RXN-11540.c, rxn21921; MetaCyc RXN-11540; not balanced as written (CPDFORMERROR)
O2 + Brassinolide + Donor-H2 <=> H2O + 26-Hydroxybrassinolide + Acceptor
  RXN-11541.c, rxn21922; MetaCyc RXN-11541; not balanced as written (CPDFORMERROR)
H+ + Caffeine + Demethylated-methyl-acceptors <=> Theophylline + Methylated-methyl-acceptors
  RXN-11544.c, rxn21923; MetaCyc RXN-11544; not balanced as written (CI:-1)
H+ + Theophylline + Demethylated-methyl-acceptors <=> 3-Methylxanthine + Methylated-methyl-acceptors
  RXN-11545.c, rxn21925; MetaCyc RXN-11545; not balanced as written (CI:-1)
H+ + 3-Methylxanthine + Demethylated-methyl-acceptors <=> XAN + Methylated-methyl-acceptors
  RXN-11546.c, rxn21927; MetaCyc RXN-11546; not balanced as written (CI:-1)
Caffeine => 1,3,7-Trimethyluric acid
  RXN-11548.c, rxn21930; MetaCyc RXN-11548; not balanced as written (MI:O:1)
1,3,7-Trimethyluric acid + Methylated-methyl-acceptors <=> H+ + 1,3,7,9-tetramethylurate + Demethylated-methyl-acceptors
  RXN-11549.c, rxn21931; MetaCyc RXN-11549; not balanced as written (CI:1)
1,3,7,9-tetramethylurate => O(2),1,7,9-tetramethylurate
  RXN-11550.c, rxn21933; dG'0 -17.0 +/- 0.4 kcal/mol (eQuilibrator); MetaCyc RXN-11550
H+ + O(2),1,7,9-tetramethylurate + Demethylated-methyl-acceptors <=> O(2),1,9-trimethylurate + Methylated-methyl-acceptors
  RXN-11551.c, rxn21934; MetaCyc RXN-11551; not balanced as written (CI:-1)
ATP + L-Serine + Citrate <=> PPi + AMP + O-citryl-L-serine
  citrate:serine ligase, rxn21985; MetaCyc RXN-11607
H+ + O-citryl-L-serine => CO2 + O-citryl-ethanolamine
  O-citryl-L-serine decarboxylase, rxn21986; MetaCyc RXN-11608
ATP + Citrate + Aminoethanol <=> PPi + AMP + O-citryl-ethanolamine
  citrate:ethanolamine ligase, rxn21987; MetaCyc RXN-11609
ATP + L-2,4-Diaminobutyrate + O-citryl-ethanolamine <=> PPi + AMP + H+ + diaminobutyryl-citryl-ethanolamine
  O-citryl-ethanolamine:diaminobutyrate ligase, rxn21988; dG'0 -8.1 +/- 0.5 kcal/mol (eQuilibrator); MetaCyc RXN-11610
ATP + 2-Oxoglutarate + diaminobutyryl-citryl-ethanolamine <=> PPi + AMP + H+ + alpha-ketoglutaryl-diaminobutyryl-citryl-ethanolamine
  alpha-ketoglutaryl-diaminobutyryl-citryl-ethanolamine synthetase, rxn21989; MetaCyc RXN-11611
ATP + 2-Oxoglutarate + diaminobutyryl-citryl-ethanolamine <=> PPi + AMP + H+ + diaminobutyryl-citryl-ethanolamino-alpha-ketoglutarate
  diaminobutyryl-citryl-ethanolamino-alpha-ketoglutarate synthetase, rxn21990; MetaCyc RXN-11612
ATP + 2-Oxoglutarate + alpha-ketoglutaryl-diaminobutyryl-citryl-ethanolamine <=> PPi + AMP + H+ + achromobactin
  alpha-ketoglutaryl-diaminobutyryl-citryl-ethanolamine:alpha-ketoglutarate ligase, rxn21991; MetaCyc RXN-11613
ATP + 2-Oxoglutarate + diaminobutyryl-citryl-ethanolamino-alpha-ketoglutarate <=> PPi + AMP + H+ + achromobactin
  diaminobutyryl-citryl-ethanolamino-alpha-ketoglutarate:alpha-ketoglutarate ligase, rxn21992; MetaCyc RXN-11614
Inositol 3-phosphate + CDPDIACYLGLYCEROL <=> CMP + H+ + CPD-177
  phosphatidylinositol phosphate synthase, rxn22011; MetaCyc RXN-11639
Inositol 3-phosphate + CDPDIACYLGLYCEROL <=> CMP + H+ + CPD-177
  phosphatidylinositol phosphate synthase, rxn22012; MetaCyc RXN-11639; obsolete duplicate of rxn22011
2'-Hydroxydihydrodaidzein <=> H2O + Anhydroglycinol
  RXN-11642.c, rxn22015; MetaCyc RXN-11642
12 H+ + 4 Manganese(IV) oxide => 6 H2O + O2 + 4 Manganese(3+)
  RXN-11645.c, rxn22016; MetaCyc RXN-11645; Rhea 52248, 52249, 52250, 52251
Rhodovibrin + Acceptor <=> Hydroxyspirilloxanthin + Donor-H2
  rhodovibrin 3,4-desaturase, rxn22019; MetaCyc RXN-11650; not balanced as written (CPDFORMERROR)
2 3-(8'Z,11' E,13' Z-pentadecatrienyl )catechol <=> 2 H+ + 14'-(3,4-dihydroxy-5'-alkenyl) phenyl-3-[9'E,11' E,13' Z-pentacatrienl]catechol
  RXN-11656.c, rxn22024; dG'0 -8.5 +/- 0.6 kcal/mol (eQuilibrator); MetaCyc RXN-11656; not balanced as written (CI:2)
O2 + 2 3-(8'Z,11' E,13' Z-pentadecatrienyl )catechol => 2 H+ + dimeric urushiol peroxide
  RXN-11657.c, rxn22025; MetaCyc RXN-11657; not balanced as written (MI:O:-1|CI:2)